# probable transcriptional regulator (PA1526)

Organism: Pseudomonas aeruginosa PAO1
Location: Cytoplasmic
General function: regulation of transcription, DNA-templated
Specific function: sequence-specific DNA binding transcription factor activity

## Gene Ontology
Function: sequence-specific DNA binding transcription factor activity
Process: regulation of transcription, DNA-templated